A compound

## Properties
- Formula: C24H26N2O2
- Exact mass: 374.1994
- Mol weight: 374.47

## Classification
- Narcotics and psychotropics in Japan [br08308.html] > Narcotics by Cabinet Order Article 1 (163 substances)

The compound described above: Furanylfentanyl
KEGG compound C22761
Also called: N-(1-Phenethylpiperidin-4-yl)-N-phenylfuran-2-carboxamide

## Cross-references
- CAS: 101345-66-8
- PubChem: 497620116
